L-arginine---[L-arginyl-carrier protein] ligase
KEGG ortholog K24101
Symbol: vabF
EC: 6.2.1.63

## Functional classification
KEGG Orthology (KO) > Brite Hierarchies > Protein families: metabolism > Polyketide biosynthesis proteins
Enzymes > 6. Ligases > 6.2  Forming carbon-sulfur bonds > 6.2.1  Acid-thiol ligases > 6.2.1.63  L-arginine---[L-arginyl-carrier protein] ligase
Polyketide biosynthesis proteins > Nonribosomal peptide synthetase (NRPS) > Nonlinear NRPS > Vanchrobactin synthetase

## Cross-references
COG: COG1020 COG3319

## References
Balado M et al. A gene cluster involved in the biosynthesis of vanchrobactin, a chromosome-encoded siderophore produced by Vibrio anguillarum. Microbiology 152:3517-3528 (2006) PMID:17159203
